IAA biosynthesis II

Organism: Oryza sativa
Source: Plant Reactome R-OSA-1119580; GO: indoleacetic acid conjugate metabolic process (GO:0033473)

Parent pathway: Hormone signaling, transport, and metabolism

IAA biosynthesis from conjugates : IAA deconjugation, IAA activation I
Developed by Gramene.org

Steps (the source gives no order):

Reaction 1: indole-3-acetyl-ala+H2O->indole-3-acetate+L-alanine
Indole-3-acetyl-ala is converted into indole-3-acetate by enzymatic ativity of IAA-amino acid hydrolase.
Inputs: indole-3-acetyl-ala + H2O
Outputs: IAA + L-Ala
Location: cytosol
Catalyst: IAA-amino acid hydrolase, hydrolase activity, acting on carbon-nitrogen (but not peptide) bonds, in linear amides (EC 3.5.1)
Where:
  indole-3-acetyl-ala = N-(indole-3-acetyl)-L-alanine
  IAA = indole-3-acetic acid
  L-Ala = L-alanine zwitterion
  IAA-amino acid hydrolase = any of IAA-amino acid hydrolase ILR1-like 1 (ILL1), IAA-amino acid hydrolase ILR1-like 3 (ILL3), IAA-amino acid hydrolase ILR1-like 4 (ILL4), IAA-amino acid hydrolase ILR1-like 5 (ILL5), IAA-amino acid hydrolase ILR1-like 6 (ILL6), IAA-amino acid hydrolase ILR1-like 7 (ILL7), IAA-amino acid hydrolase ILR1-like 8 (ILL8)

Reaction 2: indole-3-acetyl-leu+H2O->indole-3-acetate+L-leucine
Indole-3-acetyl-leu is converted into indole-3-acetate by enzymatic ativity of IAA-amino acid hydrolase.
Inputs: indole-3-acetyl-leu + H2O
Outputs: L-Leu + IAA
Location: cytosol
Catalyst: IAA-amino acid hydrolase, hydrolase activity, acting on carbon-nitrogen (but not peptide) bonds, in linear amides (EC 3.5.1)
Where:
  indole-3-acetyl-leu = N-(indole-3-acetyl)-L-leucine
  L-Leu = L-leucine zwitterion

Participating genes (7): ILL1, ILL3, ILL4, ILL5, ILL6, ILL7, ILL8